Map: Thermogenesis
KEGG network variation map nt06529, Homo sapiens
Category: Pathway view; Cellular process

Members:
* ADRB3-UCP1 signaling pathway (N01688): ADRB3 -> GNAS -> ADCY -> cAMP -> PKA -> JMD1A+SWI/SNF+PPARG => UCP1
* mitochondrial complex - UCP1 in Thermogenesis (N01691): CxI == CxII == CxIII == CxIV == ATPase -> UCP1

Cross-references:
* PATH: hsa04714
